Equation: 2 formaldehyde + H2O = methanol + formate + H(+)
Left side:
- 2 x formaldehyde: CHEBI:16842; formula CH2O, charge 0; SMILES C=O
- H2O [water]: CHEBI:15377; formula H2O, charge 0; SMILES O
Right side:
- methanol: CHEBI:17790; formula CH4O, charge 0; SMILES CO
- formate: CHEBI:15740; formula CHO2, charge -1; SMILES O=C[O-]
- H(+) [hydron]: CHEBI:15378; formula H, charge 1; SMILES [H+]
Reaction SMILES (left to right): [H]C([H])=O.[H]C([H])=O.[H]O[H]>>CO.[H]C(=O)[O-].[H+]
Status: approved, chemically balanced.

Enzymes curated in Swiss-Prot (2 proteins, 1 organisms):
- Pseudomonas putida (Arthrobacter siderocapsulatus): fdhA (P46154; experimental; PMID:6526822, PMID:9059646); fdm (Q52078; experimental; PMID:3514215)

Literature: PMID:19875438, PMID:3514215, PMID:9059646, PMID:6526822

Enzyme classification: EC 1.2.98.1, formaldehyde dismutase
Gene Ontology function: GO:0047895 formaldehyde dismutase activity
Cross-references: KEGG R00614; MetaCyc RXN-11453
Rhea entry RHEA:19221.
